Pathway figure: The interactions between the Gq and Wnt/Beta-catenin signaling pathways
Paper: Calpain as an effector of the Gq signaling pathway for inhibition of Wnt/β-catenin-regulated cell proliferation. Guangnan Li, et al. Proc Natl Acad Sci U S A. 2002 Oct 1;99(20):13254-13259. PMC130620, Figure 5

Caption: Schematic representation of the interactions between the Gq and Wnt/β-catenin signaling pathways. As shown in the model, APC promotes β-catenin nuclear export and facilitates proteasome-mediated degradation of β-catenin after sequential phosphorylation by CKIα and GSK-3β on the Axin-based complex. Wnt binding to coreceptors LRP and Frizzled blocks proteasome-mediated degradation, which further leads to nuclear localization of β-catenin, gene expression, and cell proliferation. As an alternative degradation pathway, Ca2+ activation by Gq signaling pathway promotes nuclear export of β-catenin into cytoplasm, where it is further degraded by calpain in a Ca2+-dependent manner. Consequently, β-catenin–TCF/LEF-dependent cell proliferation is inhibited. LRP, low-density-lipoprotein receptor-related protein; UPS, ubiquitin-proteasome system; PLCβ, phospholipase C β; PIP2, phosphatidylinositol 4,5-bisphosphate; IP3R, IP3 receptor.
